1-Methyl-4-pyridone-3-carboximide (cpd03473) in ModelSEED biochemistry

formula C7H8N2O2, charge 0, mass 152.0; SMILES Cn1ccc(=O)c(C(N)=O)c1; InChIKey KTLRWTOPTKGYQY-UHFFFAOYSA-N

Synonyms: N'-Methyl-4-pyridone-5-carboxamide; N1-Methyl-4-pyridone-5-carboxamide

KEGG C05843

Formed in:
- 2 H2O + 2 O2 + 1-Methylnicotinamide => 2 H2O2 + N'-Methyl-2-pyridone-5-carboxamide + 1-Methyl-4-pyridone-3-carboximide (rxn02859, EC 1.2.3.1)
- H2O + O2 + 1-Methylnicotinamide => H2O2 + H+ + 1-Methyl-4-pyridone-3-carboximide (rxn11592, EC 1.2.3.1)